MNXR188000: reaction in the MetaNetX namespace

Reaction: 3,6-dihydroxypyridine-2,5-dione + H(+) + chloride = 6-chloro-3-hydroxypyridine-2,5-dione + H2O
Mass and charge balanced.

The same reaction in each source database:
- ModelSEED rxn48434: H2O + 3-chloro-6-hydroxypyridine-2,5-dione = H+ + Cl- + 3,6-dihydroxypyridine-2,5-dione
